CCT7: innate immunity interactions
Curated in InnateDB. Organism: Homo sapiens.

Complex of 16 interactors (physical association). pull down, epithelial cell, embryonic kidney cell line, PMID 21827211